# 4-(Methylnitrosamino)-1-(3-pyridyl)-1-butanol
KEGG compound C19574
Also called: NNAL

[Properties]
Formula: C10H15N3O2
Exact mass: 209.1164
Mol weight: 209.245

[Reactions]
4-(N-Nitrosomethylamino)-1-(3-pyridyl)-1-butanone + NADPH + H+ <=> 4-(Methylnitrosamino)-1-(3-pyridyl)-1-butanol + NADP+ (R09420, EC 1.1.1.146, 1.1.1.184)
4-(Methylnitrosamino)-1-(3-pyridyl)-1-butanol + Oxygen + NADPH + H+ <=> 1-(Methylnitrosoamino)-4-(3-pyridinyl)-1,4-butanediol + H2O + NADP+ (R09424, EC 1.14.14.1, 1.14.14.-)
4-(Methylnitrosamino)-1-(3-pyridyl)-1-butanol + Oxygen + NADPH + H+ <=> alpha-[3-[(Hydroxymethyl)nitrosoamino]propyl]-3-pyridinemethanol + H2O + NADP+ (R09425, EC 1.14.14.1, 1.14.14.-)
4-(Methylnitrosamino)-1-(3-pyridyl)-1-butanol + UDP-glucuronate <=> 4-(Methylnitrosamino)-1-(3-pyridyl)-1-butanol glucuronide + UDP (R09426, EC 2.4.1.17)
4-(Methylnitrosamino)-1-(3-pyridyl)-1-butanol + UDP-glucuronate <=> NNAL-N-glucuronide + UDP (R09427, EC 2.4.1.17)
4-(Methylnitrosamino)-1-(3-pyridyl)-1-butanol <=> 4-(Methylnitrosamino)-1-(3-pyridyl-N-oxide)-1-butanol (R09430)

[Pathways]
Metabolism of xenobiotics by cytochrome P450 (map00980)
Chemical carcinogenesis - DNA adducts (map05204)

[Cross-references]
CAS: 76014-81-8
PubChem: 124490246
ChEBI: 82569
